fenofibric acid
Rattus norvegicus, Comparative Toxicogenomics Database, MeSH C006012

Fenofibric acid results in decreased expression of mRNA:
- Apoa1, Apoa2 (PMID 7556148)

Interactions in context:
- fenofibric acid inhibits the reaction [TGFB1 protein results in increased expression of ACTA2 mRNA] (PMID 18513333)
- [fenofibric acid co-treated with Dexamethasone] results in increased expression of APOA1 mRNA (PMID 7556148)
- [fenofibric acid co-treated with Tretinoin] results in increased expression of APOA1 mRNA (PMID 7556148)
- fenofibric acid inhibits the reaction [Dexamethasone results in increased expression of APOA1 mRNA] (PMID 7556148)
- fenofibric acid inhibits the reaction [Tretinoin results in increased expression of APOA1 mRNA] (PMID 7556148)
- fenofibric acid inhibits the reaction [TGFB1 protein results in increased expression of COL1A1 mRNA] (PMID 18513333)
- fenofibric acid inhibits the reaction [TGFB1 protein results in increased expression of FN1 mRNA] (PMID 18513333)
- fenofibric acid inhibits the reaction [TGFB1 protein results in increased expression of TGFB1 mRNA] (PMID 18513333, 18513333)
